13 reactions in ModelSEED biochemistry, ordered through shared intermediates.

1. ATP:3-phospho-D-glycerate 1-phosphotransferase (rxn01100): ATP + 3-Phosphoglycerate <=> ADP + 1,3-Bisphospho-D-glycerate. EC 2.7.2.3; dG'0 4.9 +/- 0.3 kcal/mol (openTECR)
2. D-glyceraldehyde-3-phosphate:NAD+ oxidoreductase (phosphorylating) (rxn00781): NAD + Phosphate + Glyceraldehyde3-phosphate <=> NADH + H+ + 1,3-Bisphospho-D-glycerate. EC 1.2.1.12, 1.2.1.59; dG'0 0.5 +/- 0.6 kcal/mol (openTECR)
3. beta-D-fructose-1,6-bisphosphate D-glyceraldehyde-3-phosphate-lyase (glycerone-phosphate-forming) (rxn15116): beta-D-Fructose 1,6-bisphosphate <=> Glycerone-phosphate + Glyceraldehyde3-phosphate. EC 4.1.2.13; dG'0 5.6 +/- 0.5 kcal/mol (openTECR)
4. D-glyceraldehyde-3-phosphate aldose-ketose-isomerase (rxn00747): Glyceraldehyde3-phosphate <=> Glycerone-phosphate. EC 5.3.1.1; dG'0 -1.9 +/- 0.1 kcal/mol (openTECR)
5. ATP:glycerone phosphotransferase (rxn00744): ATP + Glycerone <=> ADP + H+ + Glycerone-phosphate. EC 2.7.1.29; dG'0 -3.1 +/- 1.5 kcal/mol (dGPredictor)
6. beta-D-Fructose 1,6-bisphosphate 1-phosphohydrolase (rxn15494): H2O + beta-D-Fructose 1,6-bisphosphate <=> Phosphate + beta-D-Fructose 6-phosphate. EC 3.1.3.11; dG'0 -2.7 +/- 1.1 kcal/mol (openTECR)
7. beta-D-Fructose 6-phosphate:D-glyceraldehyde-3-phosphate glycolaldehyde transferase (rxn15271): Glyceraldehyde3-phosphate + beta-D-Fructose 6-phosphate <=> D-Xylulose5-phosphate + D-Erythrose4-phosphate. EC 2.2.1.1; dG'0 1.8 +/- 0.4 kcal/mol (openTECR)
8. D-Xylulose-5-phosphate:formaldehyde glycolaldehydetransferase (rxn01048): Formaldehyde + D-Xylulose5-phosphate <=> Glyceraldehyde3-phosphate + Glycerone. EC 2.2.1.3; dG'0 -4.3 +/- 0.7 kcal/mol (eQuilibrator)
9. Sedoheptulose-7-phosphate:D-glyceraldehyde-3-phosphate glycolaldehyde transferase (rxn01200): Glyceraldehyde3-phosphate + Sedoheptulose7-phosphate <=> ribose-5-phosphate + D-Xylulose5-phosphate. EC 2.2.1.1; dG'0 0.3 +/- 0.3 kcal/mol (openTECR)
10. D-ribose-5-phosphate aldose-ketose-isomerase (rxn00777): ribose-5-phosphate <=> D-Ribulose5-phosphate. EC 5.3.1.6; dG'0 0.7 +/- 0.3 kcal/mol (openTECR)
11. D-Ribulose-5-phosphate 3-epimerase (rxn01116): D-Ribulose5-phosphate <=> D-Xylulose5-phosphate. EC 5.1.3.1; dG'0 -0.2 +/- 0.3 kcal/mol (openTECR)
12. sedoheptulose-7-phosphate:D-glyceraldehyde-3-phosphate glyceronetransferase (rxn01333): Glyceraldehyde3-phosphate + Sedoheptulose7-phosphate <=> D-fructose-6-phosphate + D-Erythrose4-phosphate. EC 2.2.1.2; dG'0 0.0 +/- 0.3 kcal/mol (openTECR)
13. TRANSALDOL-RXN.d (rxn29919): Glyceraldehyde3-phosphate + Sedoheptulose7-phosphate <=> D-Erythrose4-phosphate + beta-D-Fructose 6-phosphate. EC 2.2.1.2; dG'0 0.0 +/- 0.3 kcal/mol (openTECR)

The MetaCyc pathway above is formaldehyde assimilation III (dihydroxyacetone cycle).
Classes: Formaldehyde Assimilation; C1 Compound Utilization and Assimilation; Degradation/Utilization/Assimilation
Contains: pentose phosphate pathway (non-oxidative branch); pentose phosphate pathway (partial)